MFS transporter, MHS family, dicarboxylic acid transporter PcaT
KEGG ortholog K02625
Symbol: pcaT

## Functional classification
- KEGG Orthology (KO) > Brite Hierarchies > Protein families: signaling and cellular processes > Transporters
- Transporters > Major facilitator superfamily (MFS) > Organic acid transporters > Metabolite:H+ symporter (MHS) family

## Genes in model organisms
- Pseudomonas aeruginosa PAO1: pcaT

## Cross-references
- COG: COG0477
- TC: 2.A.1.6.3
